EC 2.7.1.55: allose kinase (BRENDA)
Reaction: ATP + D-allose = ADP + D-Allose 6-phosphate
Class: Transferases > Transferring phosphorus-containing groups > Phosphotransferases with an alcohol group as acceptor
Synonyms: allokinase, D-allokinase, D-allose-6-kinase, kinase, allo- (phosphorylating)
BRENDA pathways: d-mannose degradation; glycogen metabolism; glycolysis
KEGG pathways: Amino sugar and nucleotide sugar metabolism; Biosynthesis of secondary metabolites; Fructose and mannose metabolism; Microbial metabolism in diverse environments; Starch and sucrose metabolism; Streptomycin biosynthesis
MetaCyc pathways: 1,3-propanediol biosynthesis (engineered); 1,5-anhydrofructose degradation; Bifidobacterium shunt; CMP-2-keto-3-deoxy-D-glycero-D-galacto-nononate biosynthesis; D-allose degradation; D-mannose degradation II; GDP-alpha-D-glucose biosynthesis; UDP-N-acetyl-D-galactosamine biosynthesis II; UDP-N-acetyl-D-glucosamine biosynthesis II; glucose and glucose-1-phosphate degradation; glycogen degradation I; glycogen degradation II; glycolysis III (from glucose); heterolactic fermentation; mannitol degradation II; sucrose biosynthesis II; sucrose degradation III (sucrose invertase); trehalose degradation I (low osmolarity); trehalose degradation II (cytosolic); trehalose degradation IV; trehalose degradation V

Protein:
- Klebsiella aerogenes [Gibbins 1963]

Natural substrates and products:
- ATP + D-allose -> ADP + D-allose 6-phosphate (first step of Embden-Meyerhof-Parnas pathway); Klebsiella aerogenes [Gibbins 1963]

Substrates and products:
- CTP: 50% of activity with ATP, ITP: 43% of activity with ATP; Klebsiella aerogenes [Gibbins 1963]
- ATP + allitol -> ADP + allitol 6-phosphate (2.8% of activity with D-allose); Klebsiella aerogenes [Gibbins 1963]
- ATP + D-allose -> ADP + D-allose 6-phosphate; Klebsiella aerogenes [Gibbins 1963]
- ATP + D-galactose -> ADP + D-galactose 6-phosphate (3.5% of activity with D-allose); Klebsiella aerogenes [Gibbins 1963]
- ATP + D-glucose -> ADP + D-glucose 6-phosphate (20% of activity with D-allose); Klebsiella aerogenes [Gibbins 1963]
- ATP + D-ribose -> ADP + D-ribose 5-phosphate (6.3% of activity with D-allose); Klebsiella aerogenes [Gibbins 1963]

Metals and ions:
- Ca2+ (37% as effective as Mg2+); Klebsiella aerogenes [Gibbins 1963]
- Mg2+ (requirement); Klebsiella aerogenes [Gibbins 1963]

Inhibitors (-):
- EDTA (10 mM: 50% inhibition); Klebsiella aerogenes [Gibbins 1963]
- Hg2+ (strong); Klebsiella aerogenes [Gibbins 1963]
- p-chloromercuribenzoate (strong, addition of GSH reduces inhibition to 13%); Klebsiella aerogenes [Gibbins 1963]

KM:
- 0.98 mM for D-allose (25°C, pH 6.5); Klebsiella aerogenes [Gibbins 1963]

Specific activity:
- 1.93 µmol/min/mg (25°C, pH 6.5); Klebsiella aerogenes [Gibbins 1963]

pH optimum:
- 6.5; Klebsiella aerogenes [Gibbins 1963]

pH range:
- 5-7.5 (40% of maximal activity at pH 5, 50% of maximal activity at pH 7.5); Klebsiella aerogenes [Gibbins 1963]

Temperature optimum:
- 25 °C (assay at); Klebsiella aerogenes [Gibbins 1963]

pH stability:
- 5-8 (0°C, 10 min, 10% remaining activity at pH 5, 80% remaining activity at pH 8); Klebsiella aerogenes [Gibbins 1963]

Stability:
- GSH stabilizes; Klebsiella aerogenes [Gibbins 1963]

Storage:
- 0°C, 0.01 M glycerol, 0.002 M KH2PO4, 0.001 M EDTA, 16 h, 70-80% remaining activity; Klebsiella aerogenes [Gibbins 1963]

Purification:
- partial; Klebsiella aerogenes [Gibbins 1963]

References:
[Gibbins 1963] Gibbins, L.N.; Simpson, F.J. The purification and properties of D-allose-6-kinase from Aerobacter aerogenes (1963), Can. J. Biochem., 9, 769-779.